# Acetic acid
Organism: Mus musculus

Receptors in cell-cell communication lists:
- Ffar2 (Free fatty acid receptor 2): listed by MEBOCOST; metabolite receptor; PMID 31337751, 34845033, 32997697